Pathway: 7-cyano-7-deazaguanine biosynthesis
Organism: Bacillus thuringiensis subsp. konkukian (strain 97-27)

Class: Purine metabolism

Member: 7-cyano-7-deazaguanine synthase, gene queC (BT9727_1230), UniProt Q6HLK6, EC 6.3.4.20
  7-carboxy-7-carbaguanine + NH4(+) + 2 ATP => 7-cyano-7-carbaguanine + 2 AMP + 2 diphosphate + 2 H(+) [RHEA:27982]
  7-carboxy-7-carbaguanine + ATP + H(+) => 7-carboxyadenylyl-7-carbaguanine + diphosphate [RHEA:85175]
  7-carboxyadenylyl-7-carbaguanine + NH4(+) => 7-amido-7-carbaguanine + AMP + 2 H(+) [RHEA:85179]
  7-amido-7-carbaguanine + ATP => 7-iminomethyladenylyl-7-carbaguanine + diphosphate [RHEA:85183]
  7-iminomethyladenylyl-7-carbaguanine => 7-cyano-7-carbaguanine + AMP + H(+) [RHEA:85187]
  Cofactors: Zn(2+)
  Function: Catalyzes the ATP-dependent conversion of 7-carboxy-7-deazaguanine (CDG) to 7-cyano-7-deazaguanine (preQ(0)).
  Evidence for the pathway: by sequence model
